# Paramethasone
KEGG drug group DG00508

## Class
  Anti-inflammatory
  DG01955  Corticosteroid
  DG02068  Glucocorticoid

## Members
  D07464  Paramethasone (INN)
  D01229  Paramethasone acetate (JAN/USAN)

## Comment
  ATC code: H02AB05
